D-2-hydroxyglutarate dehydrogenase, mitochondrial (D2HGDH, UniProt O23240)

Organism: Arabidopsis thaliana
EC: 1.1.99.39

Reactions catalysed:
2-Hydroxyglutarate + oxidized electron acceptor => Oxoglutaric acid + reduced electron acceptor

Function:
Catalyzes the oxidation of D-2-hydroxyglutarate to alpha-ketoglutarate. May be involved in the catabolism of propionyl-CoA derived from beta-oxidation. Involved in degradation of lysine for the supply of carbon and electrons to the ETF/ETFQO complex during dark-induced sugar starvation.